Category: Ankyrin repeat domain containing
Organism: Homo sapiens
Source: HGNC, mainclass

Members (230):
ABTB1, ABTB2, ABTB3, ACAP1, ACAP2, ACAP3, ACBD6, AGAP1, AGAP11, AGAP2, AGAP3, AGAP4, AGAP5, AGAP6, AGAP7P, AGAP9, ANK1, ANK2, ANK3, ANKAR, ANKDD1A, ANKDD1B, ANKEF1, ANKFN1, ANKFY1, ANKHD1, ANKIB1, ANKK1, ANKLE1, ANKLE2, ANKMY1, ANKMY2, ANKRA2, ANKRD1, ANKRD10, ANKRD11, ANKRD12, ANKRD13A, ANKRD13B, ANKRD13C, ANKRD13D, ANKRD16, ANKRD17, ANKRD18A, ANKRD18B, ANKRD2, ANKRD20A1, ANKRD20A2P, ANKRD20A3P, ANKRD20A4P
ANKRD22, ANKRD23, ANKRD24, ANKRD26, ANKRD27, ANKRD28, ANKRD29, ANKRD30A, ANKRD30B, ANKRD30BL, ANKRD31, ANKRD33, ANKRD33B, ANKRD34A, ANKRD34B, ANKRD34C, ANKRD35, ANKRD36, ANKRD36B, ANKRD36C, ANKRD37, ANKRD39, ANKRD40, ANKRD42, ANKRD44, ANKRD45, ANKRD46, ANKRD49, ANKRD50, ANKRD52, ANKRD53, ANKRD54, ANKRD55, ANKRD6, ANKRD60, ANKRD61, ANKRD62, ANKRD63, ANKRD65, ANKRD66, ANKRD7, ANKRD9, ANKS1A, ANKS1B, ANKS3, ANKS4B, ANKS6, ANKUB1, ANKZF1, ARAP1
ARAP2, ARAP3, ASAP1, ASAP2, ASAP3, ASB1, ASB10, ASB11, ASB12, ASB13, ASB14, ASB15, ASB16, ASB17, ASB18, ASB2, ASB3, ASB4, ASB5, ASB6, ASB7, ASB8, ASB9, ASPG, ASZ1, BANK1, BARD1, BCL3, BCOR, BCORL1, CASKIN1, CASKIN2, CDKN2C, CDKN2D, CLIP3, CLIP4, CLPB, CTTNBP2, DAPK1, DGKI, DGKZ, DZANK1, EHMT1, EHMT2, ESPN, ESPNL, FANK1, FEM1A, FEM1B, FEM1C
GABPB1, GABPB2, GIT1, GIT2, GLS, GLS2, GPANK1, HACE1, HECTD1, IBTK, ILK, INVS, IQANK1, KIDINS220, KRIT1, MIB1, MIB2, MPHOSPH8, MTPN, MYO16, NFKB1, NFKB2, NFKBIA, NFKBIB, NFKBID, NFKBIE, NFKBIZ, NRARP, NUDT12, OSBPL1A, OSTF1, PLA2G6, PPP1R12A, PPP1R12B, PPP1R12C, PPP1R13B, PPP1R13L, PPP1R16A, PPP1R16B, PPP1R27, PSMD10, RAI14, RFXANK, RIPK4, RNASEL, SHANK1, SHANK2, SHANK3, SLF1, SNCAIP
SOWAHA, SOWAHB, SOWAHC, SOWAHD, TANC1, TANC2, TEX14, TNKS, TNKS2, TNNI3K, TONSL, TP53BP2, TRANK1, TRPA1, TRPC1, TRPC3, TRPC4, TRPC5, TRPC6, TRPC7, TRPV1, TRPV2, TRPV3, TRPV4, TRPV5, TRPV6, UACA, USH1G, ZDHHC13, ZDHHC17